fatty acid amide hydrolase
Rhea reaction RHEA:26506

Enzyme classification: EC 3.5.1.99, fatty acid amide hydrolase
Equation: (9Z)-octadecenamide + H2O = (9Z)-octadecenoate + NH4(+)
Left side:
- (9Z)-octadecenamide [oleamide]: CHEBI:116314; formula C18H35NO, charge 0; SMILES CCCCCCCC/C=C\CCCCCCCC(N)=O
- H2O [water]: CHEBI:15377; formula H2O, charge 0; SMILES O
Right side:
- (9Z)-octadecenoate [oleate]: CHEBI:30823; formula C18H33O2, charge -1; SMILES CCCCCCCC/C=C\CCCCCCCC(=O)[O-]
- NH4(+) [ammonium]: CHEBI:28938; formula H4N, charge 1; SMILES [NH4+]
Reaction SMILES (left to right): CCCCCCCC/C=C\CCCCCCCC(N)=O.[H]O[H]>>CCCCCCCC/C=C\CCCCCCCC(=O)[O-].[H][N+]([H])([H])[H]
Status: approved, chemically balanced.
Gene Ontology function: GO:0017064 fatty acid amide hydrolase activity
Cross-references: KEGG R09537; MetaCyc RXN-10756
Specific form of: a fatty acylamide + H2O = a fatty acid + NH4(+) (RHEA:63032)

Enzymes curated in Swiss-Prot (8 proteins, 6 organisms):
- Homo sapiens (Human): FAAH, Fatty-acid amide hydrolase 1 (O00519; physiological direction left-to-right; experimental; PMID:17015445, PMID:9122178); FAAH2, Fatty-acid amide hydrolase 2 (Q6GMR7; physiological direction left-to-right; experimental; PMID:17015445)
- Rattus norvegicus (Rat): Faah, Fatty-acid amide hydrolase 1 (P97612; physiological direction left-to-right; experimental; PMID:10526230, PMID:11128635, PMID:9122178, PMID:9299394, PMID:9790682)
- Sus scrofa (Pig): FAAH, Fatty-acid amide hydrolase 1 (Q9TUI8; physiological direction left-to-right; experimental; PMID:10526230, PMID:12664593)
- Caenorhabditis elegans: faah-1, Fatty acid amide hydrolase 1 (Q17449; physiological direction left-to-right; by similarity)
- Danio rerio (Zebrafish) (Brachydanio rerio): faah2b, Fatty-acid amide hydrolase 2-B (Q05AM4); faah2a, Fatty-acid amide hydrolase 2-A (Q6DH69)
- Mus musculus (Mouse): Faah, Fatty-acid amide hydrolase 1 (O08914; physiological direction left-to-right; by similarity)

Literature: PMID:11128635, PMID:9122178, PMID:17015445, PMID:9299394, PMID:9790682, PMID:11352748
